(S)-malate + a quinone = enol-oxaloacetate + a quinol
Rhea reaction RHEA:79831

Left side:
- (S)-malate [(S)-malate(2−)]: CHEBI:15589; formula C4H4O5, charge -2; SMILES O=C([O-])C[C@H](O)C(=O)[O-]
- a quinone [1,4-benzoquinones]: CHEBI:132124; formula C6O2R4, charge 0; SMILES [1*]C1=C([2*])C(=O)C([3*])=C([4*])C1=O
Right side:
- enol-oxaloacetate: CHEBI:17479; formula C4H2O5, charge -2; SMILES O=C([O-])/C=C(\O)C(=O)[O-]
- a quinol [hydroquinones]: CHEBI:24646; formula C6H2O2R4, charge 0; SMILES [1*]c1c([2*])c(O)c([3*])c([4*])c1O
Reaction SMILES (left to right): O=C([O-])C[C@H](O)C(=O)[O-].[1*]C1=C([2*])C(=O)C([3*])=C([4*])C1=O>>O=C([O-])/C=C(\O)C(=O)[O-].[1*]C1=C(O)C([4*])=C([3*])C(O)=C1[2*]
Status: approved, chemically balanced.

Enzymes curated in Swiss-Prot (22 proteins, 12 organisms):
- Bos taurus (Bovine): SDHA, Succinate dehydrogenase [ubiquinone] flavoprotein subunit, mitochondrial (P31039; physiological direction left-to-right; curator inference; PMID:1864383, PMID:2902878); SDHB, Succinate dehydrogenase [ubiquinone] iron-sulfur subunit, mitochondrial (Q3T189; physiological direction left-to-right; curator inference; PMID:1864383, PMID:2902878)
- Danio rerio (Zebrafish) (Brachydanio rerio): sdhb, Succinate dehydrogenase [ubiquinone] iron-sulfur subunit, mitochondrial (A5PL98; physiological direction left-to-right; by similarity); sdha, Succinate dehydrogenase [ubiquinone] flavoprotein subunit, mitochondrial (Q7ZVF3; physiological direction left-to-right; by similarity)
- Gallus gallus (Chicken): SDHA, Succinate dehydrogenase [ubiquinone] flavoprotein subunit, mitochondrial (Q9YHT1; physiological direction left-to-right; by similarity); SDHB, Succinate dehydrogenase [ubiquinone] iron-sulfur subunit, mitochondrial (Q9YHT2; physiological direction left-to-right; by similarity)
- Homo sapiens (Human): SDHB, Succinate dehydrogenase [ubiquinone] iron-sulfur subunit, mitochondrial (P21912; physiological direction left-to-right; by similarity); SDHA, Succinate dehydrogenase [ubiquinone] flavoprotein subunit, mitochondrial (P31040; physiological direction left-to-right; by similarity)
- Macaca fascicularis (Crab-eating macaque) (Cynomolgus monkey): SDHA, Succinate dehydrogenase [ubiquinone] flavoprotein subunit, mitochondrial (Q8HXW3; physiological direction left-to-right; by similarity)
- Mesocricetus auratus (Golden hamster): SDHA, Succinate dehydrogenase [ubiquinone] flavoprotein subunit, mitochondrial (Q0QF17; physiological direction left-to-right; by similarity)
- Mus musculus (Mouse): Sdha, Succinate dehydrogenase [ubiquinone] flavoprotein subunit, mitochondrial (Q8K2B3; physiological direction left-to-right; by similarity); Sdhb, Succinate dehydrogenase [ubiquinone] iron-sulfur subunit, mitochondrial (Q9CQA3; physiological direction left-to-right; by similarity)
- Pongo abelii (Sumatran orangutan) (Pongo pygmaeus abelii): SDHA, Succinate dehydrogenase [ubiquinone] flavoprotein subunit, mitochondrial (Q5R616; physiological direction left-to-right; by similarity)
- Rattus norvegicus (Rat): Sdhb, Succinate dehydrogenase [ubiquinone] iron-sulfur subunit, mitochondrial (P21913; physiological direction left-to-right; by similarity); Sdha, Succinate dehydrogenase [ubiquinone] flavoprotein subunit, mitochondrial (Q920L2; physiological direction left-to-right; by similarity)
- Sus scrofa (Pig): SDHB, Succinate dehydrogenase [ubiquinone] iron-sulfur subunit, mitochondrial (Q007T0; physiological direction left-to-right; by similarity); SDHA, Succinate dehydrogenase [ubiquinone] flavoprotein subunit, mitochondrial (Q0QF01; physiological direction left-to-right; by similarity)
- Xenopus laevis (African clawed frog): sdhb, Succinate dehydrogenase [ubiquinone] iron-sulfur subunit, mitochondrial (Q3B8J8; physiological direction left-to-right; by similarity); sdha-a, Succinate dehydrogenase [ubiquinone] flavoprotein subunit A, mitochondrial (Q6PA58; physiological direction left-to-right; by similarity); sdha-b, Succinate dehydrogenase [ubiquinone] flavoprotein subunit B, mitochondrial (Q801S2; physiological direction left-to-right; by similarity)
- Xenopus tropicalis (Western clawed frog) (Silurana tropicalis): sdhb, Succinate dehydrogenase [ubiquinone] iron-sulfur subunit, mitochondrial (B0BM36; physiological direction left-to-right; by similarity); sdha, Succinate dehydrogenase [ubiquinone] flavoprotein subunit, mitochondrial (Q28ED0; physiological direction left-to-right; by similarity)

Literature: PMID:2902878
